Pathway figure: Characterizing phenotypic diversity of trehalose biosynthesis mutants in multiple wild strains of Saccharomyces cerevisiae
Paper: Characterizing phenotypic diversity of trehalose biosynthesis mutants in multiple wild strains of Saccharomyces cerevisiae. Anqi Chen, et al. G3 (Bethesda). 2022 Nov;12(11):jkac196. PMC9635654, F1
Automatic matches of the figure's words to Homo sapiens gene names (unchecked): ABCA2, PGM2, AGT

Caption: Schematic of trehalose metabolism in S. cerevisiae. Main pathway metabolites are shown in bolded text. Enzymes are shown in gray text. Dashed arrows associated with Tps3/Tsl1 indicate unknown mechanisms associated with supporting Tps1 and Tps2 function. To provide metabolic context, the glycolysis and glycogen synthesis pathways are also indicated.
